Onopordopicrin
KEGG compound C09520

## Properties
- Formula: C19H24O6
- Exact mass: 348.1573
- Mol weight: 348.39

## Classification
- Phytochemical compounds > Terpenoids > Sesquiterpenoids (C15) > Germacrenes

## Cross-references
- CAS: 19889-00-0
- PubChem: 11711
- ChEBI: 7776
- KNApSAcK: C00003341
- NIKKAJI: J70.015K
